Possible Homo sapiens genes, matched automatically to the figure's text: MSC, TLR4, MYD88, TRAF6, TIRAP, LBP

Caption: Schematic view of the TLR4 signaling pathways between MSCs and HCC cells in inflammation microenvironment. This signaling pathway activated by viral proteins and inflammatory conditions can ultimately lead to the activation of the NF-κB transcription factor. This transcription factor after entering the nucleus, induced expression of the factors involved in proliferation, survival inflammation, and carcinogenesis. The TSG-6 factor produced by MSCs leads to inhibition of this pathway, but IL-1α/β is an activator for NF-κB inducing. MSCs prevent the effect of IL-1α/β by the production of soluble receptors
Paper: Mesenchymal stromal cells induce inhibitory effects on hepatocellular carcinoma through various signaling pathways. Jafar Ai, et al. Cancer Cell Int. 2019;19:329. PMC6894473, F2
Pathway figure: Schematic view of the TLR4 signaling pathways between MSCs and HCC cells in inflammation microenvironment
